Adenosylcobalamin biosynthesis in Thermosediminibacter oceani (strain ATCC BAA-1034 / DSM 16646 / JW/IW-1228P)

Class: Cofactor biosynthesis

Member: Cobalt transport protein CbiM, gene cbiM (Toce_0304), UniProt D9S0S1
  Location: Cell membrane; Multi-pass membrane protein
  Function: Part of the energy-coupling factor (ECF) transporter complex CbiMNOQ involved in cobalt import.
  Evidence for the pathway: by sequence model
